MNXR184892: cis,cis-delta11,23-3-oxo-C42:2-[acyl-carrier protein] synthase

Reaction: O-[S-3-oxo-(11Z,23Z-dotetracontadienoylpantetheine)-4'-phosphoryl]-L-serine residue + CO2 + ACP = O-[S-(9Z,21Z-tetracontadienoylpantetheine)-4'-phosphoryl]-L-serine residue + Malonyl-acyl-carrierprotein-
Not balanced or not checked.

The same reaction in each source database:
- ModelSEED rxn42971 (cis,cis-delta11,23-3-oxo-C42:2-[acyl-carrier protein] synthase): Malonyl-acyl-carrierprotein- + a cis,cis-delta9,21-C40:2-[acp] = CO2 + ACP + a cis,cis-delta11,23-3-oxo-C42:2-[acp]
